o-Xylene (cpd04450) in ModelSEED biochemistry

formula C8H10, charge 0, mass 106.0; SMILES Cc1ccccc1C; InChIKey CTQNGGLPUBDAKN-UHFFFAOYSA-N

Synonyms: 1,2-dimethylbenzene; ortho-xylene; o-Dimethylbenzene; o-Methyltoluene

KEGG C07212; MetaCyc CPD-1421

Consumed in:
- NADH + O2 + H+ + o-Xylene => H2O + NAD + 2-Methylbenzyl alcohol (rxn03742, EC 1.14.15.-)
- O2 + o-Xylene + Reduced rubredoxin <=> H2O + 2-Methylbenzyl alcohol + Oxidized rubredoxin (rxn06922, EC 1.14.15.-)